# signal-induced proliferation-associated 1 like protein 1
KEGG ortholog K17701
Symbol: SIPA1L1

Pathways
* Rap1 signaling pathway (map04015)

Genes in model organisms
* Homo sapiens (human): SIPA1L1
* Mus musculus (house mouse): Sipa1l1
* Rattus norvegicus (rat): Sipa1l1
* Danio rerio (zebrafish): sipa1, sipa1l1

Cross-references
* GO: 0005096

References
* Lee C et al. Analysis of the roles of E6 binding to E6TP1 and nuclear localization in the human papillomavirus type 31 life cycle. Virology 358:201-10 (2007) PMID:16999984
